Deoxyribose-phosphate aldolase (gene DEOC, UniProt C0M9B0, HMDBP12293); also called DERA, 2-deoxy-D-ribose 5-phosphate aldolase, Phosphodeoxyriboaldolase, Deoxyriboaldolase

Organism: Streptococcus equi subsp. equi 4047
EC: 4.1.2.4
Specific function: Catalyzes a reversible aldol reaction between acetaldehyde and D-glyceraldehyde 3-phosphate to generate 2-deoxy-D-ribose 5-phosphate.
Domains: DeoC (PF01791)

Pathways:
2-deoxy-D-ribose 1-phosphate degradation; pentose phosphate pathway

Associated metabolites:
2-Deoxy-D-ribose

Gene Ontology:
Biological process: carbohydrate catabolic process; deoxyribonucleotide catabolic process; deoxyribose phosphate catabolic process
Cellular component: cytoplasm
Molecular function: deoxyribose-phosphate aldolase activity

References:
PMID 19325880